# Mitogen-activated protein kinase kinase kinase 1 (MAP3K1, UniProt Q13233)

Organism: Homo sapiens
Cofactors: Magnesium
EC: 2.7.11.25

## Function
Component of a protein kinase signal transduction cascade. Activates the ERK and JNK kinase pathways by phosphorylation of MAP2K1 and MAP2K4. Activates CHUK and IKBKB, the central protein kinases of the NF-kappa-B pathway

## Reactions catalysed
Dual specificity mitogen-activated protein kinase kinase 7 => Dual specificity mitogen-activated protein kinase kinase 7 + Phosphate

## Reactions it takes part in
Mitogen-activated protein kinase kinase kinase 1 => Mitogen-activated protein kinase kinase kinase 1 + Phosphate; catalysed by Mitogen-activated protein kinase kinase kinase 4, Cell division control protein 42 homolog with GTP

## Regulation
Mitogen-activated protein kinase kinase kinase 1 activates (+) I-kappa-B kinase (IKK) complex
Mitogen-activated protein kinase kinase kinase 1 activates (+) MEK4-MEK7
Mitogen-activated protein kinase kinase kinase 1 activates (+) Dual specificity mitogen-activated protein kinase kinase 3
Mitogen-activated protein kinase kinase kinase 1 activates (+) MEK3-MEK6
Cell division control protein 42 homolog activates (+) Mitogen-activated protein kinase kinase kinase 1
Mitogen-activated protein kinase kinase kinase 1 activates (+) Dual specificity mitogen-activated protein kinase kinase 7
Evolutionarily conserved signaling intermediate in Toll pathway activates (+) Mitogen-activated protein kinase kinase kinase 1
Mitogen-activated protein kinase kinase kinase 1 activates (+) [Phosphate:Dual specificity mitogen-activated protein kinase kinase 7]
Mitogen-activated protein kinase kinase kinase 1 activates (+) Dual specificity mitogen-activated protein kinase kinase 4 + Phosphate
[Tumor necrosis factor receptor superfamily member 5:TNF receptor-associated factor 3:TNF receptor-associated factor 6] activates (+) [Mitogen-activated protein kinase kinase kinase 14:Mitogen-activated protein kinase kinase kinase 1]
[Mitogen-activated protein kinase kinase kinase 14:Mitogen-activated protein kinase kinase kinase 1] activates (+) [Dual specificity phosphatase 1:Inhibitor of nuclear factor kappa-B kinase subunit alpha:Elongator complex protein 1:Inhibitor of nuclear factor kappa-B kinase subunit beta:Inhibitor of nuclear factor kappa-B kinase]